Endocannabinoid System and Tumour Microenvironment: New Intertwined Connections for Anticancer Approaches
Endocannabinoid System and Tumour Microenvironment: New Intertwined Connections for Anticancer Approaches. Marta Iozzo, et al. Cells. 2021 Dec;10(12):3396. PMC8699381, F3

Non-canonical CBRs signalling in cancer. GPR55 modulation leads to proliferation, apoptosis, differentiation, and migration, through different molecular pathway. TRPV1-dependent mechanisms induce proliferation (↑ERK1/2; ↑PI3K/Akt), or apoptosis (↑cytochrome c/caspases; ↑ROS/JNK/MAPK; ↑AIF; ↑p53/Bax/p21/p16). Created with BioRender.com.

Automatic matches of the figure's words to Homo sapiens gene names (unchecked): EGFR, RHOA, ATF2, GPR55, TRPV1, XBP1, BAX, CA1, ATM
Automatic matches of the figure's words to Mus musculus gene names (unchecked): Egfr, Rhoa, Atf2, Gpr55, Trpv1, Xbp1, Bax, Atm
